MNXR178207: lignoceroyl-CoA synthetase

Reaction: diphosphate + capryloyl-CoA + AMP = ATP + CoA + octanoate
Not balanced or not checked.
Compounds:
- diphosphate (MNXM11; chebi:33019), HO7P2, charge -3, SMILES [H]OP(=O)([O-])OP(=O)([O-])[O-]
- capryloyl-CoA (MNXM496966; seedM:cpd29429)
- AMP (MNXM728294; chebi:456215), C10H12N5O7P, charge -2, SMILES NC1=NC=NC2=C1N=CN2[C@@H]1O[C@H](COP(=O)([O-])[O-])[C@@H](O)[C@H]1O
- ATP (MNXM3; chebi:30616), C10H12N5O13P3, charge -4, SMILES NC1=NC=NC2=C1N=CN2[C@@H]1O[C@H](COP(=O)([O-])OP(=O)([O-])OP(=O)([O-])[O-])[C@@H](O)[C@H]1O
- CoA (MNXM727276; chebi:57287), C21H32N7O16P3S, charge -4, SMILES CC(C)(COP(=O)([O-])OP(=O)([O-])OC[C@H]1O[C@@H](N2C=NC3=C2N=CN=C3N)[C@H](O)[C@@H]1OP(=O)([O-])[O-])[C@@H](O)C(=O)NCCC(=O)NCCS
- octanoate (MNXM750; chebi:25646), C8H15O2, charge -1, SMILES CCCCCCCC(=O)[O-]
EC numbers: 6.2.1.3 (long-chain-fatty-acid--CoA ligase)

The same reaction in each source database:
- ModelSEED rxn28138 (lignoceroyl-CoA synthetase; R223-RXN.d; acyl-CoA synthetase; acyl-activating enzyme; fatty acid thiokinase (long-chain); long-chain-fatty-acid-CoA ligase): ATP + CoA + 3 H+ + octanoate = PPi + AMP + capryloyl-CoA
